Ortholog: Ral GTPase-activating protein subunit alpha
KEGG ortholog K25768
Symbol: RALGAPA

[Pathways]
Ras signaling pathway (map04014)

[Diseases]
Neurodevelopmental disorder with movement abnormalities or hypotonia (H02397)

[Functional classification]
KEGG Orthology (KO) > Brite Hierarchies > Protein families: genetic information processing > Membrane trafficking
Membrane trafficking > Exocytosis > Tethering complex > Exocyst complex assembly proteins

[Genes in model organisms]
Homo sapiens (human): RALGAPA1, RALGAPA2
Mus musculus (house mouse): Ralgapa2, Ralgapa1
Drosophila melanogaster (fruit fly): CG5521
Caenorhabditis elegans (nematode): hgap-1
Rattus norvegicus (rat): Ralgapa2, Ralgapa1

[Cross-references]
GO: 0005096

[References]
Schwarzbraun T et al. Cloning, genomic structure, and expression profiles of TULIP1 (GARNL1), a brain-expressed candidate gene for 14q13-linked neurological phenotypes, and its  murine homologue. Genomics 84:577-86 (2004) doi:10.1016/j.ygeno.2004.04.013
Gridley S et al. Adipocytes contain a novel complex similar to the tuberous sclerosis complex. Cell Signal 18:1626-32 (2006) doi:10.1016/j.cellsig.2006.01.002
